Summary diagram of JAK/STAT and MAPK signal transduction
Regulation of Stem Cell Properties of Müller Glia by JAK/STAT and MAPK Signaling in the Mammalian Retina. Krista M. Beach, et al. Stem Cells Int. 2017;2017:1610691. PMC5282447, Figure 2

Summary diagram of JAK/STAT and MAPK signal transduction. (a) To activate JAK/STAT signaling, CNTF binding to the GPI linked CNTFRα initiates recruitment of LIFRβ (L) and GP130 (G) to form the hexameric CNTF receptor complex. Recruited LIFRβ and GP130 are phosphorylated on their cytoplasmic domain by JAK1/2. Activated JAK1/2 phosphorylate STAT3α, which forms homodimers that translocate to the nucleus. pSTAT3 homodimers bind to DNA and activate transcription of target genes, such as Gfap, to initiate gliosis. (b) The MAPK signaling pathway can be activated downstream of ligand binding to receptor tyrosine-kinases (RTKs) by growth factors including HB-EGF, EGF, FGF1, and FGF2 or by activation of CNTFR by CNTF. In both pathways, adaptor proteins such as GBR2 recruit SOS to the activated receptor, and subsequent activation of SOS leads to phosphorylation of RAS, MEK, and finally ERK1/2. Activated ERK1/2 translocate into the nucleus and phosphorylate several transcription factors involved in cell proliferation, cell survival, and cell differentiation.

Candidate Homo sapiens genes, from OCR of the figure and alias matching: CNTF, CNTFR, EGF, HBEGF, FGF1, FGF2, SHC1, JAK1, GFAP, CEND1
